Vitamin D Receptor: A Tumor Suppressor in Skin
The Vitamin D Receptor: A Tumor Suppressor in Skin. Daniel David Bikle, et al. Discov Med. ;11(56):7-17. PMC4113511, F2

Wnts bind to their frizzled receptors (FZ) and coreceptors LRP in the membrane. This binding can be blocked by dickkopf (Dkk) or soluble frizzled related proteins (sFRP). Activation of FZ by wnt results in phosphorylation of disheveled (Dvl) which induces the disruption of the axin/APC/GSK-3b complex and recruitment of axin to the membrane. This complex, when active, phosphorylates β-catenin, leading to its proteosomal degradation. However, following wnt stimulation, β-catenin is no longer degraded and can enter the nucleus where in combination with members of the LEF/TCF family can induce expression of its target genes such as cyclin D1. β-catenin also binds to the E-cadherin complex in the plasma membrane, a complex stabilized by calcium, where it may play a role in differentiation.

Text mining of the figure suggests these Homo sapiens genes: WNT1, WNT2, WNT2B, WNT3, WNT3A, WNT4, WNT6, WNT7A, WNT7B, WNT8A, WNT8B, WNT9A, WNT9B, WNT10A, WNT10B, WNT11, WNT16, WNT5A, WNT5B, DKK1, RPSA, LRP1, PTPRA, MVP, CDH1, DVL1, DVL1P1, DVL2, DVL3, IFT81, APC, PROC, HNF4A, CCND1, CCND2, CCND3
